CPD-5163 (cpd28771) in ModelSEED biochemistry

formula C120H198N2O37P2, charge -2, mass 2322.0

Formed in:
- GDP-mannose + CPD-5162 <=> GDP + H+ + CPD-5163 (rxn30856)
Consumed in:
- GDP-mannose + CPD-5163 <=> GDP + H+ + CPD-5164 (rxn28312)